MNXR202738: reaction in the MetaNetX namespace

Reaction: 2-Dehydro-D-glucose (MNXM1104378) + glycine (MNXM29) + H2O2 (MNXM732620) = N-(1-deoxy-beta-D-fructopyranos-1-yl)glycine (MNXM1409456) + O2 (MNXM735438) + H2O (WATER)
Mass and charge balanced.
Compounds:
- 2-Dehydro-D-glucose (MNXM1104378; keggC:C02779), C6H10O6, charge 0, SMILES O=C1[C@H](O)O[C@H](CO)[C@@H](O)[C@@H]1O
- glycine (MNXM29; chebi:57305), C2H5NO2, charge 0, SMILES [NH3+]CC(=O)[O-]
- H2O2 (MNXM732620; chebi:16240), H2O2, charge 0, SMILES [H]OO[H]
- N-(1-deoxy-beta-D-fructopyranos-1-yl)glycine (MNXM1409456; chebi:228140), C8H15NO7, charge 0, SMILES O=C([O-])C[NH2+]C[C@@]1(O)OC[C@@H](O)[C@@H](O)[C@@H]1O
- O2 (MNXM735438; chebi:15379), O2, charge 0, SMILES O=O
- H2O (WATER; mnx:WATER), H2O, charge 0, SMILES [H]O[H]

The same reaction in each source database:
- Rhea 77783: N-(1-deoxy-beta-D-fructopyranos-1-yl)glycine + O2 + H2O = 2-dehydro-D-glucose + glycine + H2O2
